(3S)-all-trans-3-Hydroxyretinal
KEGG compound C20429

[Properties]
- Formula: C20H28O2
- Exact mass: 300.2089
- Mol weight: 300.43

[Pathways]
- Phototransduction - fly (map04745)

[Classification]
- Lipids > PR  Prenol lipids > PR01 Isoprenoids > PR0109 Retinoids

[Cross-references]
- PubChem: 163312166
- LIPIDMAPS: LMPR01090050
